Pathway figure: Engineered metabolic pathway for 3-HP production by S
Paper: Enhancing 3-hydroxypropionic acid production in combination with sugar supply engineering by cell surface-display and metabolic engineering of Schizosaccharomyces pombe. Seiya Takayama, et al. Microb Cell Fact. 2018;17:176. PMC6234659, F1

Caption: Engineered metabolic pathway for 3-HP production by S. pombe. Two genes (adh8 and adh SPBC337,11) were disrupted; the expression of three endogenous genes (atd1, acc, ptk1) was enhanced; and four exogenous genes (acsSE* from Salmonella enterica, separate fragments encoding MCR-C* and MCR-N from Chloroflexus aurantiacus, and BGL from Aspergillus aculeatus) were introduced
